IGHV5-10-1 (Homo sapiens): relations recorded in Comparative Toxicogenomics Database

IGHV5-10-1 is affected by capecitabine [PMID 36183961].